2'-deoxycytosine 5'-monophosphate(2-) (Homo sapiens): relations recorded in Recon X
The pairs below are inferred automatically from reactions and complexes. Any citations are for those, not for the pair itself.

2'-deoxycytosine 5'-monophosphate(2-) is produced from 2'-deoxycytidine [PMID 213049, 265735, 1063125, 1406603, 1597187, 1657002 and 16 more]; CDP(3-) [PMID 40615, 10215863, 10462544, 11912132]; UDP(3-) [PMID 40615, 10462544, 11912132]; UTP(4-) [PMID 9342341, 10387103, 12535661]; ammonium [PMID 7642519, 7685356]; dADP(3-) [PMID 10215863, 10462544, 11912132]; dCDP(3-) [PMID 40615, 10215863, 10462544, 11912132]; dGDP(3-) [PMID 10462544, 11912132]; dUMP(2-) [PMID 7642519, 7685356].
2'-deoxycytosine 5'-monophosphate(2-) is used to produce 2'-deoxycytidine [PMID 265735, 2344353, 9342341, 9428647, 10364222, 10387103 and 6 more]; ATP(4-) [PMID 265735, 9342341, 10387103, 12535661]; CDP(3-) [PMID 40615, 10215863, 10462544, 11912132, 15630091, 19766732 and 2 more]; UDP(3-) [PMID 40615, 10462544, 11912132]; UTP(4-) [PMID 9342341, 10387103, 12535661]; ammonium [PMID 7642519, 7685356, 8448179]; dADP(3-) [PMID 10215863, 10462544, 11912132, 15630091, 19766732, 21080915 and 1 more]; dCDP(3-) [PMID 40615, 10215863, 10462544, 11912132, 15630091, 19766732 and 2 more]; dGDP(3-) [PMID 10462544, 11912132]; dUMP(2-) [PMID 7642519, 7685356, 8448179].
2'-deoxycytosine 5'-monophosphate(2-) reacts with ADP [PMID 265735, 9342341, 10387103, 12535661]; CTP(4-) [PMID 10462544, 11912132]; UDP(3-) [PMID 9342341, 10387103, 12535661]; UTP(4-) [PMID 10462544, 11912132]; dATP(4-) [PMID 10462544, 11912132]; dCTP [PMID 10462544, 11912132]; dGTP [PMID 10462544, 11912132].